Pathway figure: Reciprocal interaction between lncRNAs and Hippo cascade
Paper: The crosstalk between lncRNAs and the Hippo signalling pathway in cancer progression. Chao Tu, et al. Cell Prolif. 2020 Sep;53(9):e12887. PMC7507458, Figure 4
Text mining of the figure suggests these Homo sapiens genes: LATS1, LATS2, USP9X, LINC01433, LNCARSR, MALAT1, UCA1, AMOT, SNHG1, THAP9-AS1, YTHDF3

Caption: Reciprocal interaction between lncRNAs and Hippo cascade. A number of lncRNAs reciprocally interact with components of the Hippo signalling pathway to complete feedback loop in cancer progression
